Data on one enzyme class from the literature (BRENDA) (part 2 of 6)
Reaction: CnHmCO-C3O3H7 + H2O = CnHmCO2H + glycerol

Saario, S.M.; Salo, O.M.; Nevalainen, T.; Poso, A.; Laitinen, J.T.; Jarvinen, T.; Niemi, R. Characterization of the sulfhydryl-sensitive site in the enzyme responsible for hydrolysis of 2-arachidonoyl-glycerol in rat cerebellar membranes (2005), Chem. Biol., 12, 649-656.
Organisms: Rattus norvegicus
Natural substrates and products: 2-arachidonoylglycerol + H2O -> arachidonic acid + glycerol
Inhibitors (-): 4-chlormercurybenzoate (IC50 value is 0.072 mM); HgCl2 (IC50 value is 0.042 mM); Maleimide (IC50 value is 0.070 mM); inhibition by bulky maleimides derivatives is due to steric hindrance of substrate binding after alkylation of cysteines 242 and/or 208, no inhibition by succimide and N-arachidonylsuccimide; N-(1-pyrenyl)-maleimide (IC50 value is 0.068 mM); N-arachidonoylmaleimide (IC50 value is 0.00014 mM); N-cyclohexylmaleimide (IC50 value is 0.051 mM); N-hydroxymaleimide (IC50 value is 0.413 mM); N-Phenylmaleimide (IC50 value is 0.044 mM); N-propylmaleimide (IC50 value is 0.053 mM); NEM (IC50 value is 0.053 mM)
IC50: 0.00014 mM for N-arachidonoylmaleimide (IC50 value is 0.00014 mM); 0.042 mM for HgCl2 (IC50 value is 0.042 mM); 0.044 mM for N-Phenylmaleimide (IC50 value is 0.044 mM); 0.051 mM for N-cyclohexylmaleimide (IC50 value is 0.051 mM); 0.053 mM for NEM (IC50 value is 0.053 mM); 0.053 mM for N-propylmaleimide (IC50 value is 0.053 mM); 0.068 mM for N-(1-pyrenyl)-maleimide (IC50 value is 0.068 mM); 0.07 mM for Maleimide (IC50 value is 0.070 mM); 0.072 mM for 4-chlormercurybenzoate (IC50 value is 0.072 mM); 0.413 mM for N-hydroxymaleimide (IC50 value is 0.413 mM)
Localisation: membrane
Source tissue: cerebellum
Subunits: structure molecular modeling from amino acid sequence
pH optimum: 7.4 (assay at)
Temperature optimum: 25 °C (assay at)

Walter, L.; Dinh, T.; Stella, N. ATP induces a rapid and pronounced increase in 2-arachidonoylglycerol production by astrocytes, a response limited by monoacylglycerol lipase (2004), J. Neurosci., 24, 8068-8074.
Organisms: Mus musculus
Natural substrates and products: 2-arachidonoylglycerol + H2O -> arachidonic acid + glycerol (2-arachidonoylglycerol is an endocannabinoid which prevents the propagation of harmful neuroinflammation and may function as a gliotransmitter); inhibition of the enzyme potentiates the activation of 2-arachidonoylglycerol production by ATP
Substrates and products: 2-arachidonoylglycerol + H2O -> arachidonic acid + glycerol
Metals and ions: Ca2+ (slightly activating)
Activators (+): EDTA (slightly activating)
Inhibitors (-): arachidonyl trifluoromethylketone; ATP (slightly inhibiting); methyl arachidonyl fluorophosphonate; no inhibition by PMSF and palmityl trifluoromethyl ketone
Localisation: cytoplasm
Source tissue: astrocyte (primary); cell culture; neuron (primary)
Subunits: x * 30000, SDS-PAGE
Molecular weight: 30000 Da (x * 30000, SDS-PAGE)

Dinh, T.P.; Kathuria, S.; Piomelli, D. RNA interference suggests a primary role for monoacylglycerol lipase in the degradation of the endocannabinoid 2-arachidonoylglycerol (2004), Mol. Pharmacol., 66, 1260-1264.
Organisms: Homo sapiens, Rattus norvegicus
Natural substrates and products: 2-arachidonoylglycerol + H2O -> arachidonic acid + glycerol (the enzyme is responsible for degradation of 2-arachidonoylglycerol in HeLa cells) [Homo sapiens]; 2-arachidonoylglycerol + H2O -> arachidonic acid + glycerol (the enzyme is responsible for degradation of 2-arachidonoylglycerol in the brain) [Rattus norvegicus]
Substrates and products: 2-arachidonoylglycerol + H2O -> arachidonic acid + glycerol [Homo sapiens, Rattus norvegicus]
Inhibitors (-): methyl arachidonyl fluorophosphonate (i.e. MAFP) [Homo sapiens]; immunodepletion of the enzyme leads to 50% reduced activity [Homo sapiens]; immunodepletion of the recombinant enzyme leads to 50% reduced activity [Rattus norvegicus]
Localisation: cytosol [Homo sapiens, Rattus norvegicus]
Source tissue: brain (2 isozymes from alternative slicing) [Rattus norvegicus]; HeLa cell [Homo sapiens]
Variants: construction of a HeLa cell line, HeLa-MGLi, with stable repression of enzyme expression by RNAi silencing, the cells show 20% of wild-type cell line enzyme activity [Homo sapiens]
Subunits: x * 35000, brain splicing variant isozyme 1, SDS-PAGE, x * 37000, brain splicing variant isozyme 1, SDS-PAGE [Rattus norvegicus]
Molecular weight: 35000 Da (x * 35000, brain splicing variant isozyme 1, SDS-PAGE, x * 37000, brain splicing variant isozyme 1, SDS-PAGE) [Rattus norvegicus]; 37000 Da (x * 35000, brain splicing variant isozyme 1, SDS-PAGE, x * 37000, brain splicing variant isozyme 1, SDS-PAGE) [Rattus norvegicus]
pH optimum: 8 (assay at) [Homo sapiens, Rattus norvegicus]
Temperature optimum: 37 °C (assay at) [Homo sapiens, Rattus norvegicus]
Cloning: functional overexpression of Rattus norvegicus brain enzyme in HeLa cells [Homo sapiens]; functional overexpression of the enzyme in HeLa cells [Rattus norvegicus]

Quistad, G.B.; Klintenberg, R.; Caboni, P.; Liang, S.N.; Casida, J.E. Monoacylglycerol lipase inhibition by organophosphorus compounds leads to elevation of brain 2-arachidonoylglycerol and the associated hypomotility in mice (2006), Toxicol. Appl. Pharmacol., 211, 78-83.
Organisms: Mus musculus
Substrates and products: 1-arachidonoylglycerol + H2O -> arachidonic acid + glycerol; 1-oleoylglycerol + H2O -> oleic acid + glycerol; 2-arachidonoylglycerol + H2O -> arachidonic acid + glycerol; 2-oleoylglycerol + H2O -> oleic acid + glycerol; 3-oleoylglycerol + H2O -> oleic acid + glycerol; enzyme activity with 1-, 2-, and 3- monoacylglycerols as substrates is similar; enzyme activity with 1-, 2-, and 3-monoacylglycerols as substrates is similar
Inhibitors (-): benzol (IC50 is 0.012 mM); chlorpyrifos oxon (IC50 is 34 nM); decyl benzodioxaphosphorin oxide (IC50 is 0.80 nM); diazoxon (IC50 is 0.014 mM); dichlorvos (IC50 is 0.013 mM); diisopropyl fluorophosphate (i.e. DFP, n-C8H17P(O)(OCH3)F, IC50 is 0.045 mM); dodecyl benzodioxaphosphorin oxide (IC50 is 0.83 nM); dodecyl sulfonyl fluoride (IC50 is 200 nM); ethyl octylphosphonofluoridate (i.e. EOFP, n-C8H17P(O)(OC2H5)F, IC50 is 3.0 nM); heptyl benzodioxaphosphorin oxide (IC50 is 45 nM); isopropyl dodecylfluorophosphate (i.e. IDFP, n-C12H25P(O)(OCH3)F, IC50 is 0.76 nM); methyl arachidonyl fluorophosphonate (i.e. MAFP, n-C20H33P(O)(OCH3)F); methyl octylphosphonofluoridate (i.e. MOFP, n-C8H17P(O)(OCH3)F, IC50 is 3.0 nM); analysis of structure-function relationships; analysis of structure-function relationships, organophosphorus-induced in vivo inhibition, overview; N-n-heptyl benzodioxaphosphorin oxide (IC50 is 150 nM); O-n-octyl benzodioxaphosphorin oxide (IC50 is 150 nM); octyl sulfonyl fluoride (IC50 is 140 nM); paraoxon (IC50 is 0.0023 mM); S-heptyl benzodioxaphosphorin oxide (IC50 is 2.9 nM); S-nonyl benzodioxaphosphorin oxide (IC50 is 0.31 nM); S-pentyl benzodioxaphosphorin oxide (IC50 is 3.1 nM); stearyl benzodioxaphosphorin oxide (IC50 is 51 nM)
IC50: 0.00000076 mM for isopropyl dodecylfluorophosphate (i.e. IDFP, n-C12H25P(O)(OCH3)F, IC50 is 0.76 nM); 0.0000008 mM for decyl benzodioxaphosphorin oxide (IC50 is 0.80 nM); 0.00000083 mM for dodecyl benzodioxaphosphorin oxide (IC50 is 0.83 nM); 0.0000029 mM for S-heptyl benzodioxaphosphorin oxide (IC50 is 2.9 nM); 0.000003 mM for ethyl octylphosphonofluoridate (i.e. EOFP, n-C8H17P(O)(OC2H5)F, IC50 is 3.0 nM); 0.000003 mM for methyl octylphosphonofluoridate (i.e. MOFP, n-C8H17P(O)(OCH3)F, IC50 is 3.0 nM); 0.0000031 mM for S-pentyl benzodioxaphosphorin oxide (IC50 is 3.1 nM); 0.000034 mM for chlorpyrifos oxon (IC50 is 34 nM); 0.000045 mM for heptyl benzodioxaphosphorin oxide (IC50 is 45 nM); 0.000051 mM for stearyl benzodioxaphosphorin oxide (IC50 is 51 nM); 0.00014 mM for octyl sulfonyl fluoride (IC50 is 140 nM); 0.00015 mM for O-n-octyl benzodioxaphosphorin oxide (IC50 is 150 nM); 0.00015 mM for N-n-heptyl benzodioxaphosphorin oxide (IC50 is 150 nM); 0.0002 mM for dodecyl sulfonyl fluoride (IC50 is 200 nM); 0.0023 mM for paraoxon (IC50 is 0.0023 mM); 0.012 mM for benzol (IC50 is 0.012 mM); 0.013 mM for dichlorvos (IC50 is 0.013 mM); 0.014 mM for diazoxon (IC50 is 0.014 mM); 0.045 mM for diisopropyl fluorophosphate (i.e. DFP, n-C8H17P(O)(OCH3)F, IC50 is 0.045 mM); 0.31 mM for S-nonyl benzodioxaphosphorin oxide (IC50 is 0.31 nM)
Source tissue: brain
pH optimum: 8.8 (assay at)
Temperature optimum: 25 °C (assay at)

Cotes, K.; Dhouib, R.; Douchet, I.; Chahinian, H.; de Caro, A.; Carriere, F.; Canaan, S. Characterization of an exported monoglyceride lipase from Mycobacterium tuberculosis possibly involved in the metabolism of host cell membrane lipids (2007), Biochem. J., 408, 417-427.
Organisms: Mycobacterium tuberculosis, Mycobacterium tuberculosis H37Rv
Reaction and mechanism: CnHmCO-C3O3H7 + H2O = CnHmCO2H + glycerol (the catalytic triad is composed of Ser110, Asp226 and His256 residues) [Mycobacterium tuberculosis]
Natural substrates and products: Rv0183, as exported enzyme, may be involved in the degradation of the host cell lipids [Mycobacterium tuberculosis, Mycobacterium tuberculosis H37Rv]
Substrates and products: 1,2-dicaprin + H2O -> ? [Mycobacterium tuberculosis, Mycobacterium tuberculosis H37Rv]; 1-mono-oleyl-rac-glycerol + H2O -> oleate + glycerol [Mycobacterium tuberculosis]; 1-monobutyroyl-rac-glycerol + H2O -> butyrate + glycerol [Mycobacterium tuberculosis]; 1-monodecanoyl-rac-glycerol + H2O -> decanoate + glycerol [Mycobacterium tuberculosis]; 1-monolauroyl-rac-glycerol + H2O -> laureate + glycerol [Mycobacterium tuberculosis]; 1-monomyristoyl-rac-glycerol + H2O -> myristoate + glycerol [Mycobacterium tuberculosis]; 1-monooctanoyl-rac-glycerol + H2O -> octanoate + glycerol [Mycobacterium tuberculosis]; diolein + H2O -> ? [Mycobacterium tuberculosis, Mycobacterium tuberculosis H37Rv]; substrate specificity, the enzyme hydrolyses monoacylglycerol substrates, both long chain di- and triacylglycerols, although the turnover is lower than with monoacylglycerol, overview, no activity of the recombinant enzyme with lysophospholipid substrates, recombinant Rv0183 hydrolyses synthetic vinyl esters with various acyl chain lengths, chain length dependence, overview [Mycobacterium tuberculosis, Mycobacterium tuberculosis H37Rv]; soybean oil + H2O -> ? [Mycobacterium tuberculosis, Mycobacterium tuberculosis H37Rv]
Activators (+): taurodeoxycholate (dependent on, maximal activity at 1-5 mM) [Mycobacterium tuberculosis]
Inhibitors (-): E600 (inactivation) [Mycobacterium tuberculosis]; inactivation by serine esterase inhibitors [Mycobacterium tuberculosis]; PMSF (inactivation) [Mycobacterium tuberculosis]; tetrahydrolipstatin (inactivation) [Mycobacterium tuberculosis]
KM: kinetics [Mycobacterium tuberculosis]
Specific activity: 290 µmol/min/mg (purified recombinant enzyme) [Mycobacterium tuberculosis]
Localisation: cell wall [Mycobacterium tuberculosis]; extracellular [Mycobacterium tuberculosis]; immunolocalization studies [Mycobacterium tuberculosis]
Variants: D226A (site-directed mutagenesis, active site residue mutation, the catalytic activity is affected) [Mycobacterium tuberculosis]; D226N (site-directed mutagenesis, active site residue mutation, the catalytic activity is affected) [Mycobacterium tuberculosis]; H256A (site-directed mutagenesis, active site residue mutation, the catalytic activity is affected) [Mycobacterium tuberculosis]; S110A (site-directed mutagenesis, active site residue mutation, the catalytic activity is affected) [Mycobacterium tuberculosis]
Subunits: x * 30223, detagged enzyme, MALDI-TOF mass spectrometry [Mycobacterium tuberculosis]
Molecular weight: 30223 Da (x * 30223, detagged enzyme, MALDI-TOF mass spectrometry) [Mycobacterium tuberculosis]
pH optimum: 7.5-9 [Mycobacterium tuberculosis]
pH range: 6-9 (50% of maximal activity at pH 6.5, no activity below pH 6.0, maximal activity at pH 7.5-9.0) [Mycobacterium tuberculosis]
Temperature optimum: 37 °C [Mycobacterium tuberculosis]
Temperature range: 25-55 °C [Mycobacterium tuberculosis]
Cloning: gene Rv0183, DNA and amino acid sequence determination and anaylsis, expression of His-tagged wild-type and mutant enzymes in Escherichia coli [Mycobacterium tuberculosis]
Purification: recombinant His-tagged wild-type and mutant enzymes from Escherichia coli by nickel affinity chromatography and gel filtration, removal of the His-tag [Mycobacterium tuberculosis]

Vila, A.; Rosengarth, A.; Piomelli, D.; Cravatt, B.; Marnett, L.J. Hydrolysis of prostaglandin glycerol esters by the endocannabinoid-hydrolyzing enzymes, monoacylglycerol lipase and fatty acid amide hydrolase (2007), Biochemistry, 46, 9578-9585.
Organisms: Rattus norvegicus
Natural substrates and products: the enzyme is involved in prostaglandin metabolism in brain particulate fractions
Substrates and products: 2-arachidonoylglycerol + H2O -> arachidonic acid + glycerol; substrate specificity, overview; prostaglandin D2-G + H2O -> ?; prostaglandin E2-G + H2O -> ?; prostaglandin F3alpha-G + H2O -> ?
Inhibitors (-): URB-602 (a specific MGL inhibitor)
KM: 0.01 mM for 2-arachidonoylglycerol (pH 8.0, 37°C); 0.133 mM for prostaglandin D2-G (pH 8.0, 37°C); 0.15 mM for prostaglandin E2-G (pH 8.0, 37°C); 0.311 mM for prostaglandin F3alpha-G (pH 8.0, 37°C)
kcat: 0.07 s-1 for prostaglandin D2-G (pH 8.0, 37°C); 0.14 s-1 for prostaglandin F3alpha-G (pH 8.0, 37°C); 0.16 s-1 for prostaglandin E2-G (pH 8.0, 37°C); 0.35 s-1 for 2-arachidonoylglycerol (pH 8.0, 37°C)
Source tissue: brain
pH optimum: 8 (assay at)
Temperature optimum: 37 °C (assay at)

Labar, G.; Bauvois, C.; Muccioli, G.G.; Wouters, J.; Lambert, D.M. Disulfiram is an inhibitor of human purified monoacylglycerol lipase, the enzyme regulating 2-arachidonoylglycerol signaling (2007), Chembiochem, 8, 1293-1297.
Organisms: Homo sapiens
Natural substrates and products: key enzyme responsible for the termination of endocannabinoid signaling with a crucial role in 2-arachidonoylglycerol metabolism, MAGL is unable to mediate anandamide degradation, overview
Substrates and products: 2-oleoylglycerol + H2O -> glycerol + oleic acid
Inhibitors (-): 2-arachidonoylglycerol; 4-chloromercuribenzoic acid; 6-methyl-2-p-tolylamino-benzo[d] [1,3]oxazin-4-one (i.e. URB754); arachidonoyltrifluoromethyl ketone (i.e. ATFMK); biphenyl-3-yl-carbamic acid cyclohexyl ester (i.e. URB602); Disulfiram (i.e. tetraethylthiuram disulfide, a compound used to treat alcoholism, inhibition likely through an interaction with cysteine residues Cys208 and/or Cys242, the inhibition is reversible by DTT); Mercury chloride; methyl arachidonyl fluorophosphonate (i.e. MAFP); no inhibition by URB754; N-arachidonoylmaleimide (irreversible inhibition); N-ethylmaleimide
Source tissue: brain
pH optimum: 8 (assay at)
Temperature optimum: 37 °C (assay at)
Cloning: functional overexpression of His6-tagged and streptavidin-tagged enzyme in Escherichia coli as soluble protein in the supernatant
Purification: recombinant His6-tagged and streptavidin-tagged enzyme from Escherichia coli to homogeneity by Strep-tag targeting afffinity chromatography and nickel affinity chromatography
Application: drug development (the enzyme is a target for design of potent and selective inhibitors); pharmacology (the enzyme is a therapeutic target)

Chon, S.H.; Zhou, Y.X.; Dixon, J.L.; Storch, J. Intestinal monoacylglycerol metabolism: developmental and nutritional regulation of monoacylglycerol lipase and monoacylglycerol acyltransferase (2007), J. Biol. Chem., 282, 33346-33357.
Organisms: Homo sapiens, Mus musculus, Mus musculus C57BL/6
Natural substrates and products: developmental and nutritional regulation of the enzyme in the intestine, overview [Homo sapiens]; tissue-specific developmental and nutritional regulation of the enzyme, post-transcriptional regulation of expression occurs in the intestine, while transcriptional regulation is the primary mechanism for hepatic MGL expression, overview [Mus musculus, Mus musculus C57BL/6]
Substrates and products: sn-2-monoolein + H2O -> glycerol + oleic acid [Mus musculus, Homo sapiens, Mus musculus C57BL/6]
Activators (+): high fat feeding induces the enzyme in the intestine, but starvation does not have an effect on the enzyme activity [Mus musculus]
Source tissue: adipose tissue [Mus musculus]; Caco-2 cell [Homo sapiens]; enterocyte [Homo sapiens]; intestine [Homo sapiens]; liver (liver MGL mRNA, protein and activity all increased 5-10-fold during development) [Mus musculus]; small intestine (mucosa, post-transcriptional regulation of expression, the enzyme expression is also developmentally regulated, quantitative RT-PCR analysis, overview) [Mus musculus]
Temperature optimum: 23 °C (assay at) [Mus musculus, Homo sapiens]
Cloning: quantitative RT-PCR for analysis of intestinal MGL mRNA expression [Mus musculus]

Saario, S.M.; Poso, A.; Juvonen, R.O.; Jaervinen, T.; Salo-Ahen, O.M. Fatty acid amide hydrolase inhibitors from virtual screening of the endocannabinoid system (2006), J. Med. Chem., 49, 4650-4656.
Organisms: Homo sapiens, Rattus norvegicus
Inhibitors (-): inhibitor screening, molecular docking and modeling, no inhibition of MGL by fatty acid amide hydrolase inhibitors, overview [Homo sapiens]; inhibitor screening, overview [Rattus norvegicus]; SPB 01403 [Rattus norvegicus]
IC50: 0.031 mM for SPB 01403 [Rattus norvegicus]
Localisation: membrane [Rattus norvegicus]
Source tissue: brain [Rattus norvegicus]; cerebellum [Rattus norvegicus]
Subunits: enzyme molecular modeling, overview [Homo sapiens]
pH optimum: 7.4 (assay at) [Homo sapiens, Rattus norvegicus]
Temperature optimum: 25 °C (assay at) [Homo sapiens, Rattus norvegicus]

Hashimotodani, Y.; Ohno-Shosaku, T.; Kano, M. Presynaptic monoacylglycerol lipase activity determines basal endocannabinoid tone and terminates retrograde endocannabinoid signaling in the hippocampus (2007), J. Neurosci., 27, 1211-1219.
Organisms: Mus musculus, Mus musculus C57BL/6, Rattus norvegicus
Natural substrates and products: 2-arachidonoylglycerol + H2O -> glycerol + arachidonic acid (presynaptic MGL not only hydrolyzes 2-arachidonoylglycerol released from activated postsynaptic neurons but also contributes to degradation of constitutively produced 2-arachidonoylglycerol and prevention of its accumulation around presynaptic terminals. Thus, the MGL activity determines basal endocannabinoid tone and terminates retrograde endocannabinoid signaling in the hippocampus) [Mus musculus, Rattus norvegicus, Mus musculus C57BL/6]
Substrates and products: 2-arachidonoylglycerol + H2O -> glycerol + arachidonic acid [Mus musculus, Rattus norvegicus, Mus musculus C57BL/6]
Inhibitors (-): 6-methyl-2-p-tolylamino-benzo[d] [1,3]oxazin-4-one (i.e. URB754) [Mus musculus, Rattus norvegicus]; arachidonoyl trifluoromethylketone (causes a gradual suppression of cannabinoid-sensitive IPSCs in cultured hippocampal neurons, the suppression is reversed by blocking CB1 receptors and is attenuated by inhibiting 2-AG synthesis, overview) [Mus musculus, Rattus norvegicus]; arachidonoyltrifluoromethyl ketone (i.e. ATFMK, inhibition is reversible by AM281) [Mus musculus, Rattus norvegicus]; meloxicam [Mus musculus, Rattus norvegicus]; methyl arachidonyl fluorophosphonate (causes a gradual suppression of cannabinoid-sensitive IPSCs in cultured hippocampal neurons, the suppression is reversed by blocking CB1 receptors and is attenuated by inhibiting 2-AG synthesis, overview; i.e. MAFP) [Mus musculus, Rattus norvegicus]; inhibitors of other endocannabinoid hydrolyzing enzymes, fatty acid amide hydrolase and cyclooxygenase-2, have no effect on the 2-AG-induced IPSC suppression [Mus musculus, Rattus norvegicus]; tetrahydrolipstatin [Mus musculus, Rattus norvegicus]
Localisation: axon (presynaptic enzyme) [Mus musculus, Rattus norvegicus]
Source tissue: hippocampus [Mus musculus, Rattus norvegicus]; neuron [Mus musculus, Rattus norvegicus]

Duncan, M.; Thomas, A.D.; Cluny, N.L.; Patel, A.; Patel, K.D.; Lutz, B.; Piomelli, D.; Alexander, S.P.; Sharkey, K.A. Distribution and function of monoacylglycerol lipase in the gastrointestinal tract (2008), Am. J. Physiol. Gastrointest. Liver Physiol., 295, G1255-G1265.
Organisms: Mus musculus, Rattus norvegicus
Substrates and products: 2-arachidonoylglycerol + H2O -> arachidonic acid + glycerol [Mus musculus, Rattus norvegicus]
Inhibitors (-): URB602 [Mus musculus, Rattus norvegicus]
Source tissue: colon (proximal and distal colon) [Rattus norvegicus]; duodenum (enzyme activity level is highest in duodenum) [Rattus norvegicus]; enteric nervous system (expressed in nerve cell bodies and nerve fibres of the enteric nervous system) [Rattus norvegicus]; epithelium [Rattus norvegicus]; gastrointestinal tract [Mus musculus]; ileum (ditributed in the muscle and mucosal layers of the ileum) [Rattus norvegicus]; small intestine (high expression in intestine) [Rattus norvegicus]

Nomura, D.K.; Hudak, C.S.; Ward, A.M.; Burston, J.J.; Issa, R.S.; Fisher, K.J.; Abood, M.E.; Wiley, J.L.; Lichtman, A.H.; Casida, J.E. Monoacylglycerol lipase regulates 2-arachidonoylglycerol action and arachidonic acid levels (2008), Bioorg. Med. Chem. Lett., 18, 5875-5878.
Organisms: Mus musculus
Substrates and products: 2-arachidonoylglycerol + H2O -> arachidonic acid + glycerol
Inhibitors (-): 1-methylethyl dodecylphosphonofluoridoate (highly potent inhibitor); 2-(nonylsulfanyl)-4H-1,3,2-benzodioxaphosphinine 2-oxide; 4-cyanophenyl ethyl dodecylphosphonate (highly potent inhibitor); 4-nitrophenyl dodecyl(1-methylethyl)phosphinate; diethyl 3,5,6-trichloropyridin-2-yl phosphate; diethyl 4-nitrophenyl phosphate; dodecane-1-sulfonyl fluoride; ethyl 3,5,6-trichloropyridin-2-yl dodecylphosphonate; methyl icosylphosphonofluoridoate; octane-1-sulfonyl fluoride
IC50: 0.00000007 mM for 4-cyanophenyl ethyl dodecylphosphonate; 0.00000014 mM for ethyl 3,5,6-trichloropyridin-2-yl dodecylphosphonate; 0.00000028 mM for 4-nitrophenyl dodecyl(1-methylethyl)phosphinate; 0.00000031 mM for 2-(nonylsulfanyl)-4H-1,3,2-benzodioxaphosphinine 2-oxide; 0.0000008 mM for 1-methylethyl dodecylphosphonofluoridoate; 0.000002 mM for methyl icosylphosphonofluoridoate; 0.00001 mM for diethyl 3,5,6-trichloropyridin-2-yl phosphate; 0.00014 mM for octane-1-sulfonyl fluoride; 0.0002 mM for dodecane-1-sulfonyl fluoride; 0.0023 mM for diethyl 4-nitrophenyl phosphate
Source tissue: brain; liver; lung; spleen

Zvonok, N.; Pandarinathan, L.; Williams, J.; Johnston, M.; Karageorgos, I.; Janero, D.R.; Krishnan, S.C.; Makriyannis, A. Covalent inhibitors of human monoacylglycerol lipase: ligand-assisted characterization of the catalytic site by mass spectrometry and mutational analysis (2008), Chem. Biol., 15, 854-862.
Organisms: Homo sapiens
Substrates and products: 2-arachidonoylglycerol + H2O -> arachidonic acid + glycerol; arachidonoyl-7-hydroxy-6-methoxy-4-methylcoumarin ester + H2O -> arachidonic acid + 7-hydroxy-6-methoxy-4-methylcoumarin
Inhibitors (-): AM6701 (5-((biphenyl-4-yl)methyl)-N,N-dimethyl-2H-tetrazole-2-carboxamide); AM6702; N-arachidonylmaleimide
IC50: 0.0000009 mM for AM6701 (native enzyme, in 50 mM Tris-HCl (pH 7.4) containing 8% DMSO, at room temperature); 0.0000017 mM for AM6701 (recombinant enzyme, in 50 mM Tris-HCl (pH 7.4) containing 8% DMSO, at room temperature); 0.0000091 mM for N-arachidonylmaleimide (native enzyme, in 50 mM Tris-HCl (pH 7.4) containing 8% DMSO, at room temperature); 0.0001 mM for AM6702 (native enzyme, in 50 mM Tris-HCl (pH 7.4) containing 8% DMSO, at room temperature); 0.0028 mM for AM6702 (native enzyme, in 50 mM Tris-HCl (pH 7.4) containing 8% DMSO, at room temperature)
Variants: C215A (the mutation does not affect MGL hydrolytic activity and displays heightened N-arachidonylmaleimide sensitivity); C215A/C249A (the mutation does not affect MGL hydrolytic activity); C249A (the mutation does not affect MGL hydrolytic activity and displays reduced N-arachidonylmaleimide sensitivity)
Subunits: monomer (1 * 35000, SDS-PAGE)
Molecular weight: 34120 Da (calculated from amino acid sequence); 35000 Da (SDS-PAGE)
Cloning: mutant enzymes are expressed in Escherichia coli BL21 (DE3) cells
Purification: Talon metal affinity resin chromatography

Muccioli, G.G.; Labar, G.; Lambert, D.M. CAY10499, a novel monoglyceride lipase inhibitor evidenced by an expeditious MGL assay (2008), ChemBioChem, 9, 2704-2710.
Organisms: Homo sapiens
Substrates and products: 2-arachidonoylglycerol + H2O -> arachidonic acid + glycerol; 2-oleoylglycerol + H2O -> oleic acid + glycerol; 4-nitrophenyl acetate + H2O -> 4-nitrophenol + acetate
Inhibitors (-): arachidonoyltrifluoromethylketone; benzylphenylcarbamate; CAY10499; Disulfiram; methyl (5Z,8Z,11Z,14Z)-icosa-5,8,11,14- tetraenylphosphonofluoridate (completely inhibits 4-nitophenyl acetate hydrolysis by pure human MGL at 0.1 mM); not inhibited by CAY10433, WWL70, and URB602; N-arachidonylmaleimide; N-benzoylthiocarbamic cyclohexylethyl ester; N-ethylmaleimide; phenylmethylsulfonyl fluoride (inhibits MGL only at very high concentrations); tetrahydrolipstatin
IC50: 0.000076 mM for methyl (5Z,8Z,11Z,14Z)-icosa-5,8,11,14-tetraen-1-ylphosphonofluoridate; 0.0004 mM for CAY10499 (using 2-oleoylglycerol as a substrate); 0.00046 mM for tetrahydrolipstatin; 0.0005 mM for CAY10499 (using 4-nitophenyl acetate as a substrate); 0.0008 mM for Disulfiram; 0.00184 mM for arachidonoyltrifluoromethylketone; 0.0049 mM for N-arachidonylmaleimide (using 2-oleoylglycerol as a substrate); 0.005 mM for N-benzoylthiocarbamic cyclohexylethyl ester (using 4-nitophenyl acetate as a substrate); 0.0105 mM for N-arachidonylmaleimide (using 4-nitophenyl acetate as a substrate); 0.02 mM for N-benzoylthiocarbamic cyclohexylethyl ester (using 2-oleoylglycerol as a substrate); 0.028 mM for N-ethylmaleimide
KM: 0.2 mM for 4-nitrophenyl acetate

Burston, J.J.; Sim-Selley, L.J.; Harloe, J.P.; Mahadevan, A.; Razdan, R.K.; Selley, D.E.; Wiley, J.L. N-arachidonyl maleimide potentiates the pharmacological and biochemical effects of the endocannabinoid 2-arachidonylglycerol through inhibition of monoacylglycerol lipase (2008), J. Pharmacol. Exp. Ther., 327, 546-553.
Organisms: Mus musculus
Substrates and products: 2-arachidonoylglycerol + H2O -> arachidonic acid + glycerol
Inhibitors (-): N-arachidonyl maleimide (protects 2-arachidonoylglycerol from metabolic degradation)
Localisation: membrane
Source tissue: cerebellum

Zvonok, N.; Williams, J.; Johnston, M.; Pandarinathan, L.; Janero, D.R.; Li, J.; Krishnan, S.C.; Makriyannis, A. Full mass spectrometric characterization of human monoacylglycerol lipase generated by large-scale expression and single-step purification (2008), J. Proteome Res., 7, 2158-2164.
Organisms: Homo sapiens, Rattus norvegicus
Natural substrates and products: 2-arachidonoylglycerol + H2O -> arachidonic acid + glycerol [Rattus norvegicus]; 2-arachidonoylglycerol + H2O -> arachidonic acid + glycerol (MGL modulates endocannabinoid signaling in vivo by inactivating 2-arachidonoylglycerol (2-AG), the main endogenous agonist for central CB1 and peripheral CB2 cannabinoid receptors) [Homo sapiens]; arachidonoyl-7-hydroxy-6-methoxy-4-methylcoumarin ester + H2O -> arachidonic acid + 7-hydroxy-6-methoxy-4-methylcoumarin [Homo sapiens]
KM: 0.0088 mM for arachidonoyl-7-hydroxy-6-methoxy-4-methylcoumarin ester (recombinant enzyme, in TME buffer, at 37°C) [Homo sapiens]; 0.0197 mM for 2-arachidonoylglycerol (recombinant enzyme, in TME buffer, at 37°C) [Homo sapiens]; 0.0336 mM for 2-arachidonoylglycerol (native enzyme, in TME buffer, at 37°C) [Rattus norvegicus]
Source tissue: brain [Rattus norvegicus]
Molecular weight: 35000 Da (SDS-PAGE) [Homo sapiens]
Cloning: expressed in Escherichia coli BL21 (DE3) cells [Homo sapiens]
Purification: immobilized metal affinity chromatography [Homo sapiens]

Holtfrerich, A.; Makharadze, T.; Lehr, M. High-performance liquid chromatography assay with fluorescence detection for the evaluation of inhibitors against human recombinant monoacylglycerol lipase (2010), Anal. Biochem., 399, 218-224.
Organisms: Homo sapiens, Mus musculus, Rattus norvegicus
Substrates and products: 1,3-dihydroxypropan-2-yl 4-pyren-1-ylbutanoate -> pyrenylbutanoic acid + glycerol [Mus musculus, Rattus norvegicus]; 1,3-dihydroxypropan-2-yl 4-pyren-1-ylbutanoate + H2O -> pyrenylbutanoic acid + glycerol [Homo sapiens]; 2-arachidonoylglycerol + H2O -> arachidonic acid + glycerol [Mus musculus, Homo sapiens, Rattus norvegicus]
Inhibitors (-): 4-nitrophenyl 4-[bis(1,3-benzodioxol-5-yl)hydroxymethyl]piperidine-1-carboxylate (JZL184) [Homo sapiens, Mus musculus, Rattus norvegicus]; methyl arachidonyl fluorophosphonate (MAFP) [Homo sapiens, Mus musculus, Rattus norvegicus]; [4-(5-methoxy-2-oxo-1,3,4-oxadiazol-3-yl)-2-methylphenyl]carbamic acid benzyl ester (CAY10499) [Homo sapiens, Mus musculus, Rattus norvegicus]
IC50: 0.000033 mM for methyl arachidonyl fluorophosphonate (at 37°C, pH 7.0, incubation time of 15 min, without Triton X-100) [Homo sapiens]; 0.000062 mM for methyl arachidonyl fluorophosphonate (at 37°C, pH 7.0, incubation time of 15 min, in the presence of 0.2% (m/v) Triton X-100) [Homo sapiens]; 0.00016 mM for methyl arachidonyl fluorophosphonate (at 37°C, pH 7.0, incubation time of 15 min, in the presence of 0.2% (m/v) Triton X-100) [Homo sapiens]; 0.00021 mM for 4-nitrophenyl 4-[bis(1,3-benzodioxol-5-yl)hydroxymethyl]piperidine-1-carboxylate (at 37°C, pH 7.0, incubation time of 15 min, without Triton X-100) [Homo sapiens]; 0.00048 mM for [4-(5-methoxy-2-oxo-1,3,4-oxadiazol-3-yl)-2-methylphenyl]carbamic acid benzyl ester (at 37°C, pH 7.0, incubation time of 15 min, in the presence of 0.2% (m/v) Triton X-100) [Homo sapiens]; 0.00061 mM for [4-(5-methoxy-2-oxo-1,3,4-oxadiazol-3-yl)-2-methylphenyl]carbamic acid benzyl ester (at 37°C, pH 7.0, incubation time of 15 min, without Triton X-100) [Homo sapiens]; 0.0011 mM for [4-(5-methoxy-2-oxo-1,3,4-oxadiazol-3-yl)-2-methylphenyl]carbamic acid benzyl ester (at 37°C, pH 7.0, incubation time of 15 min, in the presence of 0.2% (m/v) Triton X-100) [Homo sapiens]; 0.0017 mM for 4-nitrophenyl 4-[bis(1,3-benzodioxol-5-yl)hydroxymethyl]piperidine-1-carboxylate (at 37°C, pH 7.0, incubation time of 15 min, in the presence of 0.2% (m/v) Triton X-100) [Homo sapiens]; 0.0037 mM for 4-nitrophenyl 4-[bis(1,3-benzodioxol-5-yl)hydroxymethyl]piperidine-1-carboxylate (at 37°C, pH 7.0, incubation time of 15 min, in the presence of 0.2% (m/v) Triton X-100) [Homo sapiens]
Localisation: cytosol [Mus musculus, Homo sapiens, Rattus norvegicus]; membrane [Mus musculus, Homo sapiens, Rattus norvegicus]
Source tissue: brain [Mus musculus, Rattus norvegicus]
Organic solvents: Triton X-100 [Mus musculus, Homo sapiens, Rattus norvegicus]

Enzyme: EC 3.1.1.23: acylglycerol lipase.
Saario 2005, Protein: Mgll (Q8R431)
Saario 2005, Names used: MGL-like activity; monoglyceride lipase-like activity
Walter 2004, Names used: MGL; monoacylglycerol lipase
Dinh 2004, Names used: MGL [Homo sapiens, Rattus norvegicus]; monoacylglycerol lipase [Homo sapiens, Rattus norvegicus]
Quistad 2006, Protein: male albino Swiss-Webster mice
Quistad 2006, Names used: MAG lipase; monoacylglycerol lipase
Cotes 2007, Protein: gene Rv0183 [Mycobacterium tuberculosis, Mycobacterium tuberculosis H37Rv]
Cotes 2007, Names used: monoglyceride lipase [Mycobacterium tuberculosis]; Rv0183 protein [Mycobacterium tuberculosis]
Vila 2007, Names used: MGL; monoacylglycerol lipase
Labar 2007, Names used: MAGL; monoacylglycerol lipase
Chon 2007, Protein: C57BL/6 mice [Mus musculus, Mus musculus C57BL/6]
Chon 2007, Names used: MGL [Mus musculus, Homo sapiens]; monoacylglycerol lipase [Mus musculus, Homo sapiens]
Saario 2006, Names used: MGL [Homo sapiens, Rattus norvegicus]; monoglyceride lipase [Homo sapiens, Rattus norvegicus]
Hashimotodani 2007, Protein: C57BL/6 mice [Mus musculus, Mus musculus C57BL/6]; Sprague-Dawley rats [Rattus norvegicus]
Hashimotodani 2007, Names used: monoacylglycerol lipase [Mus musculus, Rattus norvegicus]
Duncan 2008, Names used: MGL [Mus musculus, Rattus norvegicus]; monoacylglycerol lipase [Mus musculus, Rattus norvegicus]; monoglyceride lipase [Mus musculus]
Nomura 2008, Names used: MAGL; monoacylglycerol lipase
Zvonok 2008a, Names used: MGL; monoacylglycerol lipase
Muccioli 2008, Names used: MGL; monoglycerid lipase
Burston 2008, Names used: MAGL; monoacylglycerol lipase
Zvonok 2008b, Protein: MGLL (Q99685) [Homo sapiens]; Mgll (Q8R431) [Rattus norvegicus]
Zvonok 2008b, Names used: MGL [Rattus norvegicus, Homo sapiens]; monoacylglycerol lipase [Rattus norvegicus, Homo sapiens]
Holtfrerich 2010, Names used: MAGL [Mus musculus, Homo sapiens, Rattus norvegicus]; monoacylglycerol lipase [Mus musculus, Homo sapiens, Rattus norvegicus]